Disease: Nance-Horan syndrome
KEGG disease H01292
Category: Congenital malformation

Nance-Horan syndrome (NHS) is an X-linked developmental disorder characterized by congenital cataract, dental anomalies, facial dysmorphism and, in some cases, mental retardation. Mutations in NHS gene have been identified in patients with this syndrome.

[Genes]
  NHS (NHS actin remodeling regulator)

[Classification]
  Human diseases in ICD-11 classification > 20 Developmental anomalies > Multiple developmental anomalies or syndromes > LD2F  Syndromes with multiple structural anomalies, without predominant body system involvement

[Cross-references]
  ICD-11: LD2F.1Y
  MeSH: C538336
  OMIM: 302350

[References]
  Coccia M et al. X-linked cataract and Nance-Horan syndrome are allelic disorders. Hum Mol Genet 18:2643-55 (2009) doi:10.1093/hmg/ddp206
